Curated chemical-gene interactions, Comparative Toxicogenomics Database
Organism: Bos taurus

Interactions in context:
- the compound promotes the reaction [Camptothecin results in decreased activity of TOP1 protein] (PMID 18191106)

Compound: Ciprofloxacin (MeSH D002939)
